Phenotypic diversity and metabolic specialization of renal endothelial cells
Phenotypic diversity and metabolic specialization of renal endothelial cells. Sébastien J. Dumas, et al. Nat Rev Nephrol. 2021 Mar 25 :1-24. PMC7993417, Fig. 5

a | Arteries, arterioles, capillaries, venules and veins are exposed to different types of blood flow as defined by its pulsatility and the level of shear stress. b | Glomerular capillaries are exposed to high shear stress as a result of high blood flow and pressure together with increasing blood viscosity due to the filtration process. c | Some regions of renal arteries and arterioles — which control kidney blood perfusion and glomerular filtration rate — are exposed to laminar blood flow, whereas other regions — particularly regions of vessel bifurcation — are exposed to disturbed blood flow. Regions of disturbed blood flow are more likely to develop atherosclerotic lesions. d | Endothelial cells (ECs) exposed to laminar blood flow inhibit glycolytic metabolism in a KLF2-dependent manner and divert glycolytic intermediates to pathways involved in glycocalyx biosynthesis (left panel). Laminar flow also induces SIRT1–PGC1α–TFAM-mediated mitochondrial biogenesis, and stimulates the production of oxidative phosphorylation (OXPHOS)-derived ATP, which activates purinergic P2X4 receptors and further induces the activation of KLF2 and KLF4 transcription factors. Moreover, Krüppel-like factor 2 (KLF2) and KLF4 are upregulated in response to MEK5–ERK5 pathway activation (right panel). Laminar blood flow promotes EC quiescence, the production of antioxidants, the formation of a tight endothelial barrier and the acquisition of an anticoagulant and anti-inflammatory phenotype, and protects against proteinuria while maintaining glomerular filtration. e | Disturbed blood flow represses the protective pathways induced by laminar blood flow. Induction of microRNA (miR)-92a by disturbed flow represses the endothelial expression of KLF2, KLF4 and SIRT1 and PPAP2B, releasing the inhibitory effect of PPAP2B on circulating lysophosphatidic acid (LPA). Binding of LPA to its receptor LPAR1 induces pro-inflammatory signalling. The induction of SREBP2 upregulates HMG-CoA reductase, which increases intracellular cholesterol levels, and further upregulates miR-92a. Hypermethylation of the KLF4 promoter prevents MEF2 binding and subsequent KLF4 transcription (left panel). ECs exposed to disturbed blood flow also demonstrate an uncoupling of glycolysis from mitochondrial metabolism, with an upregulation of glycolysis. Disturbed flow also induces the production of NOX4-derived reactive oxygen species (ROS) and activates nuclear factor κB (NF-κB), leading to the upregulation and stabilization of hypoxia inducible factor 1α (HIF1α). Activation of the NF-κB pathway has been linked to heparanase activity and consequent glycocalyx degradation (right panel). Disturbed blood flow ultimately triggers EC activation and oxidative stress, impairs the endothelial barrier, induces a procoagulant and pro-inflammatory EC phenotype, and favours the development of atherosclerotic renal artery stenosis. ERK, extracellular signal regulated kinase; G6P, glucose-6-phosphate; GLUT, glucose transporter; HA, hyaluronan; HAS2, hyaluronan synthase 2; HMGCoAR, hydroxymethylglutaryl CoA reductase; MEF2, myocyte enhancer factor-2; MEK, mitogen-activated protein kinase kinase; NOX4, NADPH oxidase 4; PDK1, pyruvate dehydrogenase kinase 1; PGC1α, peroxisome proliferator-activated receptor gamma coactivator-1α; PPAP2B, phosphatidic acid phosphatase type 2B; SIRT1, sirtuin 1; SREBP2, sterol regulatory element binding protein 2; TFAM, mitochondrial transcription factor A; UDP-GlcNAc, uridine diphosphate-N-acetylglucosamine; UDP-GlcUA, uridine diphosphate–glucuronic acid.

Automatic matches of the figure's words to Homo sapiens gene names (unchecked): KLF4, KLF2, HAS2, SIRT1, TFAM, LPA, LPAR1, NOX4, PDK1
